Regulon: Aave_3430 regulon
Species: Acidovorax avenae subsp. citrulli AAC00-1
Database: RegPrecise 3
Regulator family: GntR/MocR
Regulator locus tag: Aave_3430
Regulog: Aave_3430 - Comamonadaceae
Regulator type: Transcription factor
Size: 2 genes in 2 operons
Method: comparative genomics reconstruction; positions are relative to the first gene's start codon

Regulated operons:
Operon Aave_3430
  Site: GCAGGCACAGGCGG-(11)-AGGAGAACAGTGCG-(9)-GCCTCTGTTATGGT-(11)-CTGTCTGTATCTGT at -161 (score 14.6)
  Aave_3430: Transcriptional regulator, GntR family
Operon Aave_3431
  Site: ACAGATACAGACAG-(11)-ACCATAACAGAGGC-(9)-CGCACTGTTCTCCT-(11)-CCGCCTGTGCCTGC at -151 (score 20)
  Aave_3431: hypothetical protein
